Regulator: SBNO2 (strawberry notch homolog 2)
Species: Homo sapiens
Database: CollecTRI2
Regulator class: candidate transcription cofactor
Content: signed links from curated resources and from text mining of abstracts (ExTRI2); counts in brackets are statements of an increase or a decrease

Repressed targets (3):
- TBX18 (T-box transcription factor 18): ExTRI2; PMID 30071041
- IL6 (interleukin 6): ExTRI2; PMID 35624480
- DCSTAMP (dendrocyte expressed seven transmembrane protein): ExTRI2 (1 up, 1 down); PMID 23980096

Targets with no sign in the literature, given a positive sign by the database's default rules (1):
- STK11 (serine/threonine kinase 11): ExTRI2; PMID 21118512
